Pathway figure: Wnt/Beta-catenin signal transduction pathway in homeostasis
Paper: Wnt Signaling in Ovarian Cancer Stemness, EMT, and Therapy Resistance. Miriam Teeuwssen, et al. J Clin Med. 2019 Oct;8(10):1658. PMC6832489, F1
Text mining of the figure suggests these Homo sapiens genes: LRP6, LRP5, AXIN1, GSK3B, APC, CTNNB1, AXIN2

Caption: The Wnt/β-catenin signal transduction pathway in homeostasis. (a) In the absence of Wnt ligands, intracellular β-catenin levels are controlled by a destruction complex encompassing protein phosphatase 2A (PP2a), glycogen synthase kinase 3 (GSK3β) and casein kinase 1α (CK1α), adenomatous polyposis coli (APC), and AXIN1/2. This complex binds and phosphorylates β-catenin at serine and threonine residues, thereby targeting it for ubiquitination and proteolytic degradation by the proteasome. (b) In presence of Wnt, co-activation of the Frizzled and low-density lipoprotein receptor-related protein 5/6 (LRP5/6) (low-density lipoprotein receptor-related proteins) receptors prevents the formation of the destruction complex leading to the stabilization and consequent translocation of β-catenin from the cytoplasm to the nucleus. Here, β-catenin interacts with members of the T-cell specific transcription factor/lymphoid enhancer binding factor (TCF/LEF) family of transcription factors and modulates the expression of a broad spectrum of Wnt downstream target genes. DVL – disheveled. Adapted from [].
